Awat2 (MGI:MGI:3045345)
Organism: Mus musculus
Type: Gene Ontology causal activity model

Annotated activities:
- Awat2 acts causally upstream of or within wax biosynthetic process [direct assay: PMID 15220349]
Other statements:
- Awat2 (located in endoplasmic reticulum membrane) [direct assay: PMID 15220349]